Pathway figure: Cytokine signaling into the JAK/STAT pathway
Paper: Inside Perspective of the Synthetic and Computational Toolbox of JAK Inhibitors: Recent Updates. Adriana Coricello, et al. Molecules. 2020 Aug;25(15):3321. PMC7435994, Figure 7
Automatic matches of the figure's words to Homo sapiens gene names (unchecked): JAK1, JAK2, JAK3, TYK2, STAT1, STAT5A, STAT6, STAT2, STAT3, STAT4, STAT5B
